HrcA regulon
Acidovorax sp. JS42, RegPrecise 3

Biological process: Heat shock response
Effector: Heat shock
Regulator family: HrcA
Regulator locus tag: Ajs_0905
Regulog: HrcA - Comamonadaceae
Regulator type: Transcription factor
Regulation mode: repressor
Size: 3 genes in 2 operons
Method: comparative genomics reconstruction; positions are relative to the first gene's start codon

Regulated operons:
- rpoH. Site: TTAGCACTCTCTCCAATGGAGTGCTAA at -28 (score 7). Genes: rpoH (Ajs_3522): Heat shock response RNA polymerase sigma factor RpoH (Sigma 32).
- groS-groL. Site: TTAGCACTCGAAACAGATGAGTGCTAA at -112 (score 7.2). Genes: groS (Ajs_0700): Heat shock protein 60 family co-chaperone GroES; groL (Ajs_0699): Heat shock protein 60 family chaperone GroEL.
